2,2',3,3'-tetrahydroxybiphenyl (cpd24208) in ModelSEED biochemistry

formula C12H10O4, charge 0, mass 218.0; SMILES Oc1cccc(-c2cccc(O)c2O)c1O; InChIKey AIEZFWSIZQLXEG-UHFFFAOYSA-N

Synonyms: biphenyl-2,2',3,3'-tetraol

MetaCyc CPD-14164; ChEBI 147330

Formed in:
- NADH + O2 + H+ + 2,2',3-Trihydroxybiphenyl => H2O + NAD + 2,2',3,3'-tetrahydroxybiphenyl (rxn23438, EC 1.14.13.-)
Consumed in:
- O2 + 2,2',3,3'-tetrahydroxybiphenyl => H+ + 2-hydroxy-6-oxo-6-(2,3-dihydroxyphenyl)-hexa-2,4-dienoate (rxn23439, EC 1.13.11.-)